RHEA:10328: L-glycol dehydrogenase

Enzyme classification: EC 1.1.1.185, L-glycol dehydrogenase
Equation: an L-glycol + NAD(+) = a 2-hydroxycarbonyl + NADH + H(+)
Left side:
- an L-glycol [L-glycol]: CHEBI:27636; formula C2H5O2R, charge 0; SMILES [1*][C@@H](O)CO
- NAD(+) [NAD(1−)]: CHEBI:57540; formula C21H26N7O14P2, charge -1; SMILES NC(=O)c1ccc[n+]([C@@H]2O[C@H](COP(=O)([O-])OP(=O)([O-])OC[C@H]3O[C@@H](n4cnc5c(N)ncnc54)[C@H](O)[C@@H]3O)[C@@H](O)[C@H]2O)c1
Right side:
- a 2-hydroxycarbonyl [2-hydroxycarbonyl compound]: CHEBI:52501; formula C2H3O2R, charge 0; SMILES [1*]C(=O)CO
- NADH [NADH(2−)]: CHEBI:57945; formula C21H27N7O14P2, charge -2; SMILES NC(=O)C1=CN([C@@H]2O[C@H](COP(=O)([O-])OP(=O)([O-])OC[C@H]3O[C@@H](n4cnc5c(N)ncnc54)[C@H](O)[C@@H]3O)[C@@H](O)[C@H]2O)C=CC1
- H(+) [hydron]: CHEBI:15378; formula H, charge 1; SMILES [H+]
Reaction SMILES (left to right): [1*][C@@H](O)CO.NC(=O)C1=CC=C[N+]([C@@H]2O[C@H](COP(=O)([O-])OP(=O)([O-])OC[C@H]3O[C@@H](N4C=NC5=C4N=CN=C5N)[C@H](O)[C@@H]3O)[C@@H](O)[C@H]2O)=C1>>[1*]C(=O)CO.NC(=O)C1=CN([C@@H]2O[C@H](COP(=O)([O-])OP(=O)([O-])OC[C@H]3O[C@@H](N4C=NC5=C4N=CN=C5N)[C@H](O)[C@@H]3O)[C@@H](O)[C@H]2O)C=CC1.[H+]
Status: approved, chemically balanced.
Cross-references: MetaCyc L-GLYCOL-DEHYDROGENASE-RXN; KEGG R03584

Literature: PMID:7018582
